UDP-N-acetylmuramoyl-L-alanyl-D-glutamyl-L-lysine (cpd02861) in ModelSEED biochemistry

formula C34H52N7O24P2, charge -3, mass 1004.0; SMILES CC(=O)N[C@H]1[C@@H](OP(=O)([O-])OP(=O)([O-])OC[C@H]2O[C@@H](n3ccc(=O)[nH]c3=O)[C@H](O)[C@@H]2O)O[C@H](CO)[C@@H](O)[C@@H]1OC(C)C(=O)N[C@@H](C)C(=O)N[C@H](CCC(=O)[O-])C(=O)N[C@@H](CCCC[NH3+])C(=O)[O-]; InChIKey RLNOPSGEZLGFAH-OCMBHFTRSA-K

Synonyms: UDP-N-acetylmuramoyl-L-alanyl-alpha-D-glutamyl-L-lysine

KEGG C04700; BiGG uAgl, uGgl

Formed in:
- ATP + L-Lysine + UDP-N-acetylmuramoyl-L-alanyl-D-glutamate <=> ADP + Phosphate + H+ + UDP-N-acetylmuramoyl-L-alanyl-D-glutamyl-L-lysine (rxn02009, EC 6.3.2.7)
- ATP + L-Lysine + UDP-N-acetylmuramoyl-L-alanyl-D-glutamate => H2O + ADP + Phosphate + UDP-N-acetylmuramoyl-L-alanyl-D-glutamyl-L-lysine (rxn11253)
Consumed in:
- ATP + Ala-Ala + UDP-N-acetylmuramoyl-L-alanyl-D-glutamyl-L-lysine <=> ADP + Phosphate + H+ + UDP-N-acetylmuramoyl-L-alanyl-D-glutamyl-L-lysyl-D-alanyl-D-alanine (rxn03140, EC 6.3.2.10)
- ATP + Ala-Ala + UDP-N-acetylmuramoyl-L-alanyl-D-glutamyl-L-lysine <=> H2O + ADP + Phosphate + UDP-N-acetylmuramoyl-L-alanyl-D-glutamyl-L-lysyl-D-alanyl-D-alanine (rxn11254)